MNXR181150: alcohol dehydrogenase [NAD(P)+]

Reaction: (1R,2S,4S)-neoisodihydrocarveol + NADP(+) = (R)-(+)-citronellal + NADPH
Not balanced or not checked.
EC numbers: 1.1.1.71 (alcohol dehydrogenase [NAD(P)(+)])

The same reaction in each source database:
- ModelSEED rxn35814 (alcohol dehydrogenase [NAD(P)+]; ALCOHOL-DEHYDROGENASE-NADP+-RXN.c.metaexp.CPD-10033_CPD-12885_NADP_NADPH; alcohol dehydrogenase [NAD(P)]; alcohol:NAD(P)+ oxidoreductase; aldehyde reductase (NADPH/NADH); retinal reductase): NADP + H+ + (1R,2S,4S)- Neoiso-dihydrocarveol = NADPH + (R)-(+)-Citronellal
